Circadian regulation of bone metabolism by gut microbiota-derived short-chain fatty acids (SCFAs) via GPR43 signaling
Multi-omics reveals circadian regulation of bone homeostasis by gut microbiota metabolites: mechanisms and chronotherapeutic implications. Mingdong Liu, et al. Front Immunol. 2026 May 28;16(NA). PMC13260651, F2

Circadian regulation of bone metabolism by gut microbiota-derived short-chain fatty acids (SCFAs) via GPR43 signaling. The gut microbiota ferments dietary cellulose to produce SCFAs (acetate, propionate, butyrate), which exhibit diurnal fluctuations in concentration. SCFAs activate the rhythmically expressed GPR43 (G protein-coupled receptor 43) in bone cells, peaking at midnight. This signaling cascade promotes osteogenesis by enhancing the Wnt/β-catenin pathway and suppressing NF-κB-mediated inflammation. Concurrently, SCFAs drive metabolic reprogramming in bone cells, balancing glycolysis and oxidative phosphorylation to favor bone mineralization over resorption. Ultimately, the gut microbiota–SCFA–GPR43 axis orchestrates bone homeostasis through integrated circadian, metabolic, and immune mechanisms. ⊥: Inhibits/decreases
